EC 1.1.1.14, L-iditol 2-dehydrogenase (SABIO-RK enzyme)
Other names: L-iditol:NAD+ 2-oxidoreductase; polyol dehydrogenase; sorbitol dehydrogenase; L-iditol:NAD+ 5-oxidoreductase; L-iditol (sorbitol) dehydrogenase; glucitol dehydrogenase; L-iditol:NAD+ oxidoreductase; NAD+-dependent sorbitol dehydrogenase; NAD+-sorbitol dehydrogenase
Class: Oxidoreductases > Acting on the CH-OH group of donors > With NAD(+) or NADP(+) as acceptor

Reactions measured:
- NAD+ + L-Iditol <-> NADH + H+ + L-Sorbose
- NAD+ + D-Mannitol <-> NADH + H+ + D-Fructose
- NAD+ + D-Sorbitol <-> NADH + H+ + D-Fructose
- NADH + H+ + D-Galactose <-> NAD+ + Galactitol
- NAD+ + L-Arabitol <-> NADH + H+ + L-Arabinose
- NAD+ + Ribitol <-> NADH + H+ + D-Ribulose
- NAD+ + Xylitol <-> NADH + H+ + D-Xylulose
- NAD+ + Xylitol <-> NADH + H+ + Xylulose
- NAD+ + Sorbitol <-> NADH + H+ + D-Fructose
- NADH + H+ + Keto-D-fructose <-> NAD+ + D-Sorbitol
- NAD+ + 3-Fluoro-D-sorbitol <-> NADH + H+ + 3-Fluoro-D-fructose
- NAD+ + 4-Deoxy-D-sorbitol <-> NADH + H+ + 4-Deoxy-D-fructose
- NAD+ + 6-Deoxy-D-sorbitol <-> NADH + H+ + 6-Deoxy-D-fructose
- NAD+ + 4-Fluoro-D-sorbitol <-> NADH + H+ + 4-Fluoro-D-fructose
- NAD+ + 3-Deoxy-D-sorbitol <-> NADH + H+ + 3-Deoxy-D-glucosone
- NAD+ + 6-Fluoro-D-sorbitol <-> NADH + H+ + 6-Fluoro-D-fructose
- NAD+ + L-Threitol <-> NADH + H+ + L-Erythrulose
- NAD+ + 1-Thiosorbitol <-> NADH + H+ + 1-Thiofructose
- NAD+ + Erythritol <-> Unknown + NADH + H+
- NADH + H+ + D-Erythrulose <-> NAD+ + D-Threitol
- NAD+ + 1-Phenyl-1,2-ethanediol <-> Unknown + NADH + H+
- NAD+ + 1-Deoxy-D-glucitol <-> NADH + H+ + 1-Deoxy-D-fructose
- NAD+ + 1-Deoxy-D-mannitol <-> NADH + H+ + 1-Deoxy-D-fructose
- NAD+ + Glycol <-> NADH + H+ + Glycolaldehyde
- NAD+ + L-Arabitol <-> NADH + H+ + L-Ribulose
- NAD+ + D-Arabitol <-> NADH + H+ + D-Ribulose
- NAD+ + D-Allitol <-> NADH + H+ + D-Psicose
- NADH + H+ + D-Sorbose <-> NAD+ + L-Sorbitol
- NAD+ + L-Mannitol <-> NADH + H+ + L-Fructose
- NAD+ + L-Altritol <-> NADH + H+ + L-Psicose
- NAD+ + D-Altritol <-> NADH + H+ + D-Psicose
- NAD+ + D-Iditol <-> NADH + H+ + D-Sorbose
- NAD+ + Volemitol <-> NADH + H+ + D-allo-2-Heptulose
- NAD+ + (meso) D-glycero-L-altro-Heptitol <-> NADH + H+ + D-Sedoheptulose
- NAD+ + (meso) D-glycero-D-gulo-Heptitol <-> NADH + H+ + D-gluco-2-Heptulose
- NAD+ + (meso) D-glycero-D-allo-Heptitol <-> NADH + H+ + D-allo-2-Heptulose
- NAD+ + D-glycero-D-gluco-Heptitol <-> NADH + H+ + D-Sedoheptulose
- NAD+ + D-glycero-L-galacto-Heptitol <-> NADH + H+ + D-glycero-L-lyxo-2-Heptulose
- NAD+ + D-glycero-L-allo-Heptitol <-> NADH + H+ + D-allo-2-Heptulose
- NAD+ + D-glycero-L-gulo-Heptitol <-> NADH + H+ + D-ido-2-Heptulose
- NAD+ + (R)-1,2-Butanediol <-> Unknown + NADH + H+
- NAD+ + 2,3-Butanediol <-> Unknown + NADH + H+
- NAD+ + (S)-2,4-Butanediol <-> Unknown + NADH + H+
- NAD+ + (R)-1,2,4-Butanetriol <-> Unknown + NADH + H+
- NAD+ + (2S,3S)-1,4-Dimethoxy-2,3-butanediol <-> Unknown + NADH + H+
- NAD+ + (2R)-3-Butene-1,2-diol <-> Unknown + NADH + H+
- NAD+ + (R)-1,2-Pentanediol <-> Unknown + NADH + H+
- NAD+ + (R)-1,2-Hexanediol <-> Unknown + NADH + H+
- NAD+ + 1,2,3-Hexanetriol <-> Unknown + NADH + H+
- NAD+ + (R)-1,2,6-Hexanetriol <-> Unknown + NADH + H+
- NAD+ + 1,2,3-Heptanetriol <-> Unknown + NADH + H+
- NAD+ + 1,2,3-Octanetriol <-> Unknown + NADH + H+
- NAD+ + erythro-1,2,3-Octanetriol <-> Unknown + NADH + H+
- NAD+ + 1,2,7,8-Octanetetrol <-> Unknown + NADH + H+
- NAD+ + (R)-1,2,10-Decantriol <-> Unknown + NADH + H+
- NAD+ + 6-deoxy-6-nitro-D-Iditol <-> Unknown + NADH + H+
- NAD+ + 6-deoxy-L-Mannitol <-> Unknown + NADH + H+
- NAD+ + 1-Deoxy-1-amino-sorbitol <-> Unknown + NADH + H+
- NAD+ + 3-Deoxysorbitol <-> Unknown + NADH + H+
- NAD+ + 6-Deoxysorbitol <-> Unknown + NADH + H+
- NAD+ + 1,6-Dideoxysorbitol <-> Unknown + NADH + H+
- NAD+ + (S)-1-Phenylethanol <-> NADH + H+ + Acetophenone
- NAD+ + (R)-1-Phenyl-2-aminoethanol <-> NADH + H+ + (R)-1-Phenyl-2-aminoethanone
- NAD+ + 1-(4-Hydroxyphenyl)-2-aminoethanol <-> NADH + H+ + 2-Amino-1-(4-hydroxyphenyl)ethanone
- NAD+ + (S)-1-O-Benzylglycerol <-> Unknown + NADH + H+
- NADH + H+ + Phenylglyoxal <-> NAD+ + (R)-2-Hydroxy-2-phenylacetaldehyde
- NAD+ + Glycerol <-> NADH + H+ + Dihydroxyacetone
- NAD+ + 1-Phenyl-1,2-ethanediol <-> NADH + H+ + 1-Phenyl-2-hydroxyethanone
- NAD+ + 1-(4-Hydroxyphenyl)-2-aminoethanol <-> NADH + H+ + 1-(4-Hydroxyphenyl)-2-aminoethanone
- NAD+ + 1-Phenyl-2-aminoethanol <-> NADH + H+ + 1-Phenyl-2-aminoethanone
- NAD+ + 2-Hydroxy-2-phenylacetaldehyde <-> NADH + H+ + Phenylglyoxal
- NAD+ + D-Fructose <-> NADH + H+ + 5-Dehydro-D-fructose
- NAD+ + L-Sorbose <-> NADH + H+ + 5-Dehydro-D-fructose